Reaction: H(+) + methylglyoxal + NADPH = NADP(+) + lactaldehyde
Mass and charge balanced.

The same reaction in each source database:
- SABIO-RK: NADP+ + Lactaldehyde = H+ + NADPH + Methylglyoxal
- ModelSEED: NADP + Lactaldehyde = NADPH + H+ + 2-Oxopropanal
- ModelSEED: NADP + Lactaldehydes = NADPH + H+ + 2-Oxopropanal

Names: lactaldehyde:NADP+ oxidoreductase; R07139; Gre2; 1.1.1.283-RXN.c; lactaldehyde dehydrogenase (NADP+); methylglyoxal reductase (NADPH-dependent); glycerol 2-dehydrogenase (NADP(+)); alcohol dehydrogenase (NADP(+)); aldose reductase; methylglyoxal reductase (NADPH); glycerol dehydrogenase (NADP(+))
EC numbers: 1.1.1.156 (glycerol 2-dehydrogenase (NADP(+))); 1.1.1.2 (alcohol dehydrogenase (NADP(+))); 1.1.1.21 (aldose reductase); 1.1.1.283 (methylglyoxal reductase (NADPH)); 1.1.1.72 (glycerol dehydrogenase (NADP(+)))
Source identifiers: SABIO-RK 9214, ModelSEED rxn04937, ModelSEED rxn16883
MetaNetX MNXR145410
